# two-component system, sensor histidine kinase RetS
KEGG ortholog K20972
Symbol: retS

[Pathways]
Biofilm formation - Pseudomonas aeruginosa (map02025)

[Functional classification]
KEGG Orthology (KO) > Brite Hierarchies > Protein families: metabolism > Protein kinases
KEGG Orthology (KO) > Brite Hierarchies > Protein families: signaling and cellular processes > Two-component system
Protein kinases > Histidine kinases > Other
Two-component system > Other families > Unclassified

[Genes in model organisms]
Pseudomonas aeruginosa PAO1: retS

[Cross-references]
COG: COG0642 COG0784

[References]
Goodman AL et al. A signaling network reciprocally regulates genes associated with acute infection and chronic persistence in Pseudomonas aeruginosa. Dev Cell 7:745-54 (2004) doi:10.1016/j.devcel.2004.08.020
